ttc9c (ZFIN:ZDB-GENE-040426-1053)
Organism: Danio rerio
Type: Gene Ontology causal activity model

Annotated activities:
- ttc9c acts causally upstream of or within cilium assembly [PMID 25860617]
- ttc9c acts causally upstream of or within otolith morphogenesis [PMID 25860617]
- ttc9c acts causally upstream of or within determination of heart left/right asymmetry [PMID 25860617]